Transport (pathway) (part 7 of 10)

ModelSEED model template for mycobacteria. Each reaction is followed by the functional roles that bring it into a model.

H2O [inside] + ATP [inside] + (7R)-3-((E)-2,4-Dinitrostyryl)-7-(2-thienylacetamido)-3-cephem-4-carboxylic acid [inside] => ADP [inside] + Phosphate [inside] + H+ [inside] + (7R)-3-((E)-2,4-Dinitrostyryl)-7-(2-thienylacetamido)-3-cephem-4-carboxylic acid [outside] (rxn18864; gapfilling)
H2O [inside] + ATP [inside] + Clavulanate [inside] => ADP [inside] + Phosphate [inside] + H+ [inside] + Clavulanate [outside] (rxn18865; gapfilling)
H2O [inside] + ATP [inside] + 1-Carbapen-2-em-3-carboxylic acid [inside] => ADP [inside] + Phosphate [inside] + H+ [inside] + 1-Carbapen-2-em-3-carboxylic acid [outside] (rxn18866; gapfilling)
H2O [inside] + ATP [inside] + phenazine-1-carboxylic acid [inside] => ADP [inside] + Phosphate [inside] + H+ [inside] + phenazine-1-carboxylic acid [outside] (rxn18867; gapfilling)
H2O [inside] + ATP [inside] + 2-hydroxy-5,10-diazaanthracene [inside] => ADP [inside] + Phosphate [inside] + H+ [inside] + 2-hydroxy-5,10-diazaanthracene [outside] (rxn18868; gapfilling)
H2O [inside] + ATP [inside] + Albaflavenone [inside] => ADP [inside] + Phosphate [inside] + H+ [inside] + Albaflavenone [outside] (rxn18869; gapfilling)
H2O [inside] + ATP [inside] + Fosfomycin [inside] => ADP [inside] + Phosphate [inside] + H+ [inside] + Fosfomycin [outside] (rxn18870; gapfilling)
H2O [inside] + ATP [inside] + piericidin A [inside] => ADP [inside] + Phosphate [inside] + H+ [inside] + piericidin A [outside] (rxn18871; gapfilling)
H2O [inside] + ATP [inside] + Thiolactomycin [inside] => ADP [inside] + Phosphate [inside] + H+ [inside] + Thiolactomycin [outside] (rxn18872; gapfilling)
H2O [inside] + ATP [inside] + myxothiazol [inside] => ADP [inside] + Phosphate [inside] + H+ [inside] + myxothiazol [outside] (rxn18873; gapfilling)
H2O [inside] + ATP [inside] + polymyxin B1 [inside] => ADP [inside] + Phosphate [inside] + H+ [inside] + polymyxin B1 [outside] (rxn18874; gapfilling)
H2O [inside] + ATP [inside] + Borrelidin [inside] => ADP [inside] + Phosphate [inside] + H+ [inside] + Borrelidin [outside] (rxn18875; gapfilling)
H2O [inside] + ATP [inside] + Tetracycline [inside] => ADP [inside] + Phosphate [inside] + H+ [inside] + Tetracycline [outside] (rxn18876; gapfilling)
H2O [inside] + ATP [inside] + amiclenomycin [inside] => ADP [inside] + Phosphate [inside] + H+ [inside] + amiclenomycin [outside] (rxn18877; gapfilling)
H2O [inside] + ATP [inside] + penem CGP31608 [inside] => ADP [inside] + Phosphate [inside] + H+ [inside] + penem CGP31608 [outside] (rxn18878; gapfilling)
H2O [inside] + ATP [inside] + Cefradine [inside] => ADP [inside] + Phosphate [inside] + H+ [inside] + Cefradine [outside] (rxn18879; gapfilling)
H2O [inside] + ATP [inside] + fosmidomycin [inside] => ADP [inside] + Phosphate [inside] + H+ [inside] + fosmidomycin [outside] (rxn18880; gapfilling)
H2O [inside] + ATP [inside] + PA155A [inside] => ADP [inside] + Phosphate [inside] + H+ [inside] + PA155A [outside] (rxn18881; gapfilling)
H2O [inside] + ATP [inside] + Dihydrokalafungin [inside] => ADP [inside] + Phosphate [inside] + H+ [inside] + Dihydrokalafungin [outside] (rxn18882; gapfilling)
H2O [inside] + ATP [inside] + actinorhodin intermediate [inside] => ADP [inside] + Phosphate [inside] + H+ [inside] + actinorhodin intermediate [outside] (rxn18883; gapfilling)
H2O [inside] + ATP [inside] + Actinorhodin [inside] => ADP [inside] + Phosphate [inside] + H+ [inside] + Actinorhodin [outside] (rxn18884; gapfilling)
H2O [inside] + ATP [inside] + DAOC [inside] => ADP [inside] + Phosphate [inside] + H+ [inside] + DAOC [outside] (rxn18885; gapfilling)
H2O [inside] + ATP [inside] + (R)-1-(threo-4-Hydroxy-L-3,6-diaminohexanoic acid)-6-[L-2-(2-amino-1,4,5,6-tetrahydro-4-pyrimidinyl)glycine]viomycin [inside] => ADP [inside] + Phosphate [inside] + H+ [inside] + (R)-1-(threo-4-Hydroxy-L-3,6-diaminohexanoic acid)-6-[L-2-(2-amino-1,4,5,6-tetrahydro-4-pyrimidinyl)glycine]viomycin [outside] (rxn18886; gapfilling)
H2O [inside] + ATP [inside] + Hygromycin B [inside] => ADP [inside] + Phosphate [inside] + H+ [inside] + Hygromycin B [outside] (rxn18887; gapfilling)
H2O [inside] + ATP [inside] + Flavomycin [inside] => ADP [inside] + Phosphate [inside] + H+ [inside] + Flavomycin [outside] (rxn18888; gapfilling)
H2O [inside] + ATP [inside] + Romicil [inside] => ADP [inside] + Phosphate [inside] + H+ [inside] + Romicil [outside] (rxn18889; gapfilling)
H2O [inside] + ATP [inside] + Rifamycin B [inside] => ADP [inside] + Phosphate [inside] + H+ [inside] + Rifamycin B [outside] (rxn18890; gapfilling)
H2O [inside] + ATP [inside] + Streptomycin [inside] => ADP [inside] + Phosphate [inside] + H+ [inside] + Streptomycin [outside] (rxn18891; gapfilling)
H2O [inside] + ATP [inside] + 1-(L-threo-3,6-diamino-4-hydroxyhexanoic acid)viomycin [inside] => ADP [inside] + Phosphate [inside] + H+ [inside] + 1-(L-threo-3,6-diamino-4-hydroxyhexanoic acid)viomycin [outside] (rxn18892; gapfilling)
H2O [inside] + ATP [inside] + (R)-6-[L-2-(2-amino-1,4,5,6-tetrahydro-4-pyrimidinyl)glycine]viomycin [inside] => ADP [inside] + Phosphate [inside] + H+ [inside] + (R)-6-[L-2-(2-amino-1,4,5,6-tetrahydro-4-pyrimidinyl)glycine]viomycin [outside] (rxn18893; gapfilling)
H2O [inside] + ATP [inside] + Tylosin [inside] => ADP [inside] + Phosphate [inside] + H+ [inside] + Tylosin [outside] (rxn18894; gapfilling)
H2O [inside] + ATP [inside] + Viomycin [inside] => ADP [inside] + Phosphate [inside] + H+ [inside] + Viomycin [outside] (rxn18897; gapfilling)
H2O [inside] + ATP [inside] + Fatty-Acyl-CoA [inside] <=> ADP [inside] + Phosphate [inside] + H+ [inside] + Fatty-Acyl-CoA [outside] (rxn18899; gapfilling)
H2O [inside] + ATP [inside] + Behenoyl-CoA [inside] => ADP [inside] + Phosphate [inside] + H+ [inside] + Behenoyl-CoA [outside] (rxn18900; gapfilling)
H2O [inside] + ATP [inside] + Lignoceroyl-CoA [inside] => ADP [inside] + Phosphate [inside] + H+ [inside] + Lignoceroyl-CoA [outside] (rxn18901; gapfilling)
H2O [inside] + ATP [inside] + Icosanoyl-CoA [inside] => ADP [inside] + Phosphate [inside] + H+ [inside] + Icosanoyl-CoA [outside] (rxn18902; gapfilling)
H2O [inside] + ATP [inside] + cerotoyl-CoA [inside] => ADP [inside] + Phosphate [inside] + H+ [inside] + cerotoyl-CoA [outside] (rxn18903; gapfilling)
H2O [inside] + ATP [inside] + Palmitoyl-CoA [inside] => ADP [inside] + Phosphate [inside] + H+ [inside] + Palmitoyl-CoA [outside] (rxn18904; gapfilling)
H2O [inside] + ATP [inside] + strcoa [inside] => ADP [inside] + Phosphate [inside] + H+ [inside] + strcoa [outside] (rxn18905; gapfilling)
H2O [inside] + ATP [inside] + Myristoyl-CoA [inside] => ADP [inside] + Phosphate [inside] + H+ [inside] + Myristoyl-CoA [outside] (rxn18906; gapfilling)
H2O [inside] + ATP [inside] + alpha-Factor [inside] <=> ADP [inside] + Phosphate [inside] + H+ [inside] + alpha-Factor [outside] (rxn18907; gapfilling)
H2O [inside] + ATP [inside] + Cl- [inside] => ADP [inside] + Phosphate [inside] + H+ [inside] + Cl- [outside] (rxn18908; gapfilling)
H2O [inside] + ATP [inside] + Ag [inside] => ADP [inside] + Phosphate [inside] + H+ [inside] + Ag [outside] (rxn18909; gapfilling)
H2O [inside] + ATP [inside] + 2 K+ [outside] + 3 Na+ [inside] => ADP [inside] + Phosphate [inside] + H+ [inside] + 2 K+ [inside] + 3 Na+ [outside] (rxn18910; gapfilling)
Choline [outside] + Na+ [outside] <=> Choline [inside] + Na+ [inside] (rxn19034; gapfilling)
Acetylcholine [outside] <=> Acetylcholine [inside] (rxn19035; gapfilling)
Formate [inside] + 2 H+ [outside] + Menaquinones [outside] <=> CO2 [inside] + H+ [inside] + Menaquinols [outside] (rxn19717; gapfilling)
O2 [inside] + 4 H+ [inside] + 2 Menaquinols [inside] <=> 2 H2O [inside] + 4 H+ [outside] + 2 Menaquinones [inside] (rxn22486; gapfilling)
Phosphoenolpyruvate [inside] + 2-amino-4-O-(2-amino-2-deoxy-beta-D-glucopyranosyl)-2-deoxy-beta-D-glucopyranose [outside] <=> Pyruvate [inside] + beta-D-glucosaminyl-(1->4)-beta-D-glucosamine-6-phosphate [inside] (rxn23061; gapfilling)
Phosphoenolpyruvate [inside] + N-Acetyl-D-glucosamine [outside] <=> Pyruvate [inside] + N-Acetyl-D-glucosamine 6-phosphate [inside] (rxn23064; gapfilling)
Phosphoenolpyruvate [inside] + N-Acetyl-beta-D-glucosamine [outside] <=> Pyruvate [inside] + N-Acetyl-D-glucosamine 6-phosphate [inside] (rxn23065; gapfilling)
2 Fe+2 [outside] <=> 2 Fe+2 [inside] (rxn25583; gapfilling)
Fe(II)-NA [outside] <=> Fe(II)-NA [inside] (rxn25598; gapfilling)
H+ [inside] + Na+ [inside] + Carboxylated-Biotinylated-MadF-Proteins [inside] <=> CO2 [inside] + Na+ [outside] + Biotinylated-MadF-Proteins [inside] (rxn25832; gapfilling)
Phosphoenolpyruvate [inside] + N-Acetylmuramate [outside] <=> Pyruvate [inside] + N-Acetyl-beta-muramate 6-phosphate [inside] (rxn25991; gapfilling)
H+ [outside] + Nitrate [inside] + Menaquinols [inside] <=> H2O [inside] + Nitrite [inside] + Menaquinones [inside] (rxn26054; gapfilling)
2 H+ [inside] + H2 [outside] + Menaquinones [inside] <=> 2 H+ [outside] + Menaquinols [inside] (rxn26158; gapfilling)
O2 [inside] + 4 H+ [inside] + 2 Ubiquinols [inside] <=> 2 H2O [inside] + 4 H+ [outside] + 2 Ubiquinones [inside] (rxn26291; gapfilling)
H2O [inside] + ATP [inside] + CPD1G-1344 [inside] => ADP [inside] + Phosphate [inside] + H+ [inside] + CPD1G-1344 [outside] (rxn26558; gapfilling)
H2O [inside] + ATP [inside] + trehalose-cis-methoxy-mono-mycolate [inside] => ADP [inside] + Phosphate [inside] + H+ [inside] + trehalose-cis-methoxy-mono-mycolate [outside] (rxn26663; gapfilling)
H2O [inside] + ATP [inside] + trehalose-trans-methoxy-mono-mycolate [inside] => ADP [inside] + Phosphate [inside] + H+ [inside] + trehalose-trans-methoxy-mono-mycolate [outside] (rxn26665; gapfilling)
H2O [inside] + ATP [inside] + trehalose-cis-keto-mono-mycolate [inside] => ADP [inside] + Phosphate [inside] + H+ [inside] + trehalose-cis-keto-mono-mycolate [outside] (rxn26666; gapfilling)
H2O [inside] + ATP [inside] + trehalose-trans-keto-mono-mycolate [inside] => ADP [inside] + Phosphate [inside] + H+ [inside] + trehalose-trans-keto-mono-mycolate [outside] (rxn26667; gapfilling)
H+ [inside] + Sucrose [inside] + Protein-3-phospho-L-histidines [outside] <=> 6-Phosphosucrose [outside] + Protein-Histidines [outside] (rxn27257; gapfilling)
Phosphoenolpyruvate [inside] + Chitobiose [outside] <=> Pyruvate [inside] + chitobiose-6-phosphate [inside] (rxn27342; gapfilling)
Phosphoenolpyruvate [inside] + D-Mannitol [outside] <=> Pyruvate [inside] + D-mannitol, 1-(dihydrogenphosphate) [inside] (rxn27343; gapfilling)
Phosphoenolpyruvate [inside] + beta-D-Glucose [outside] <=> Pyruvate [inside] + beta-D-Glucose 6-phosphate [inside] (rxn27344; gapfilling)
Phosphoenolpyruvate [inside] + GLUM [outside] <=> Pyruvate [inside] + D-Glucosamine phosphate [inside] (rxn27345; gapfilling)
Fe-siderophores [outside] <=> Fe-siderophores [inside] (rxn27346; gapfilling)
H+ [outside] + Purine [outside] <=> H+ [inside] + Purine [inside] (rxn27354; gapfilling)
Phosphoenolpyruvate [inside] <=> Phosphoenolpyruvate [outside] (rxn27360; gapfilling)
L-Glutamate [inside] + Cystine [outside] <=> L-Glutamate [outside] + Cystine [inside] (rxn27361; gapfilling)
Formate [inside] + Oxalate [outside] <=> Formate [outside] + Oxalate [inside] (rxn27362; gapfilling)
NADH [inside] + H+ [inside] + Na+ [inside] + Ubiquinones [inside] <=> NAD [inside] + Na+ [outside] + Ubiquinols [inside] (rxn27363; gapfilling)
L-Ascorbate [inside] + Fe+3 [outside] => 2 H+ [inside] + Ascorbate radical [inside] + Fe+2 [outside] (rxn27371; gapfilling)
H+ [outside] + Cadaverine [outside] <=> H+ [inside] + Cadaverine [inside] (rxn27376; gapfilling)
Na+ [outside] + 2,3-Dioxo-L-gulonate [outside] <=> Na+ [inside] + 2,3-Dioxo-L-gulonate [inside] (rxn27377; gapfilling)
L-Arginine [inside] + L-Glutamine [outside] <=> L-Arginine [outside] + L-Glutamine [inside] (rxn27379; gapfilling)
H2O [inside] + ATP [inside] + 1-(9Z-hexadecenoyl)-glycero-3-phosphate [inside] => ADP [inside] + Phosphate [inside] + H+ [inside] + 1-(9Z-hexadecenoyl)-glycero-3-phosphate [outside] (rxn27583; gapfilling)
H2O [inside] + ATP [inside] + 1-18:1(9Z)-2-18:1(9Z)-phosphatidylglycerophosphate [inside] => ADP [inside] + Phosphate [inside] + H+ [inside] + 1-18:1(9Z)-2-18:1(9Z)-phosphatidylglycerophosphate [outside] (rxn27584; gapfilling)
H2O [inside] + ATP [inside] + Fatty-Acyl-CoA [inside] <=> ADP [inside] + Phosphate [inside] + H+ [outside] + Fatty-Acyl-CoA [outside] (rxn27592; gapfilling)
H2O [inside] + ATP [inside] + Butyryl-CoA [inside] => ADP [inside] + Phosphate [inside] + H+ [outside] + Butyryl-CoA [outside] (rxn27593; gapfilling)
H2O [inside] + ATP [inside] + Decanoyl-CoA [inside] => ADP [inside] + Phosphate [inside] + H+ [outside] + Decanoyl-CoA [outside] (rxn27594; gapfilling)
H2O [inside] + ATP [inside] + Octanoyl-CoA [inside] => ADP [inside] + Phosphate [inside] + H+ [outside] + Octanoyl-CoA [outside] (rxn27595; gapfilling)
H2O [inside] + ATP [inside] + cerotoyl-CoA [inside] => ADP [inside] + Phosphate [inside] + H+ [outside] + cerotoyl-CoA [outside] (rxn27596; gapfilling)
H2O [inside] + ATP [inside] + 2-carboxyl-cerotoyl-CoA [inside] => ADP [inside] + Phosphate [inside] + H+ [outside] + 2-carboxyl-cerotoyl-CoA [outside] (rxn27597; gapfilling)
H2O [inside] + ATP [inside] + Lauroyl-CoA [inside] => ADP [inside] + Phosphate [inside] + H+ [outside] + Lauroyl-CoA [outside] (rxn27598; gapfilling)
H2O [inside] + ATP [inside] + Palmitoyl-CoA [inside] => ADP [inside] + Phosphate [inside] + H+ [outside] + Palmitoyl-CoA [outside] (rxn27599; gapfilling)
H2O [inside] + ATP [inside] + strcoa [inside] => ADP [inside] + Phosphate [inside] + H+ [outside] + strcoa [outside] (rxn27600; gapfilling)
H2O [inside] + ATP [inside] + Myristoyl-CoA [inside] => ADP [inside] + Phosphate [inside] + H+ [outside] + Myristoyl-CoA [outside] (rxn27601; gapfilling)
H2O [inside] + ATP [inside] + Ca2+ [inside] => ADP [inside] + Phosphate [inside] + Ca2+ [outside] + H+ [outside] (rxn27614; gapfilling)
H2O [inside] + ATP [inside] + ferric enterobactin [outside] => ADP [inside] + Phosphate [inside] + H+ [inside] + ferric enterobactin [inside] (rxn27626; gapfilling)
H2O [inside] + ATP [inside] + Ferric-Hydroxamate-Complexes [outside] <=> ADP [inside] + Phosphate [inside] + H+ [inside] + Ferric-Hydroxamate-Complexes [inside] (rxn27627; gapfilling)
H2O [inside] + ATP [inside] + Peptides [outside] <=> ADP [inside] + Phosphate [inside] + H+ [inside] + Peptides [inside] (rxn27632; gapfilling)
H2O [inside] + ATP [inside] + Alkylphosphonates [outside] <=> ADP [inside] + Phosphate [inside] + H+ [inside] + Alkylphosphonates [inside] (rxn27633; gapfilling)
H2O [inside] + ATP [inside] + Aliphatic-Sulfonates [outside] <=> ADP [inside] + Phosphate [inside] + H+ [inside] + Aliphatic-Sulfonates [inside] (rxn27637; gapfilling)
H2O [inside] + ATP [inside] + DIPEPTIDES [outside] <=> ADP [inside] + Phosphate [inside] + H+ [inside] + DIPEPTIDES [inside] (rxn27639; gapfilling)
EG11489-MONOMER [inside] <=> EG11489-MONOMER [outside] (rxn28303; gapfilling)
Neu5Ac [outside] <=> Neu5Ac [inside] (rxn28539; gapfilling)
Cbl [outside] <=> Cbl [inside] (rxn28561; gapfilling)
ferric enterobactin [outside] <=> ferric enterobactin [inside] (rxn28564; gapfilling)
Carbohydrates [outside] <=> Carbohydrates [inside] (rxn28565; gapfilling)
Levan n [outside] <=> Levan n [inside] (rxn28567; gapfilling)
6G-kestotriose [outside] <=> 6G-kestotriose [inside] (rxn28568; gapfilling)
alpha-D-Galactose [outside] <=> alpha-D-Galactose [inside] (rxn28569; gapfilling)
alpha-D-Glucose [outside] <=> alpha-D-Glucose [inside] (rxn28570; gapfilling)
alpha-Maltose [outside] <=> alpha-Maltose [inside] (rxn28571; gapfilling)
beta-D-Fructose [outside] <=> beta-D-Fructose [inside] (rxn28572; gapfilling)
1,6-kestotetraose [outside] <=> 1,6-kestotetraose [inside] (rxn28573; gapfilling)
Melitose [outside] <=> Melitose [inside] (rxn28574; gapfilling)
N-Acetyl-beta-D-galactosamine [outside] <=> N-Acetyl-beta-D-galactosamine [inside] (rxn28575; gapfilling)
Xylobiose [outside] <=> Xylobiose [inside] (rxn28576; gapfilling)
(+)-Xylose [outside] <=> (+)-Xylose [inside] (rxn28577; gapfilling)
6G,6-kestotetraose [outside] <=> 6G,6-kestotetraose [inside] (rxn28579; gapfilling)
L-Iditol [outside] <=> L-Iditol [inside] (rxn28580; gapfilling)
D-Lyxulose [outside] <=> D-Lyxulose [inside] (rxn28582; gapfilling)
beta-D-Glucose [outside] <=> beta-D-Glucose [inside] (rxn28584; gapfilling)
Maltose [outside] <=> Maltose [inside] (rxn28586; gapfilling)
N-Acetyl-alpha-D-glucosamine 1-phosphate [outside] <=> N-Acetyl-alpha-D-glucosamine 1-phosphate [inside] (rxn28591; gapfilling)
N-Acetyl-beta-D-glucosamine [outside] <=> N-Acetyl-beta-D-glucosamine [inside] (rxn28592; gapfilling)
alpha-D-Xylose [outside] <=> alpha-D-Xylose [inside] (rxn28596; gapfilling)
Fe(III)dicitrate [outside] <=> Fe(III)dicitrate [inside] (rxn28597; gapfilling)
Ferrichrome [outside] <=> Ferrichrome [inside] (rxn28599; gapfilling)
coprogen [outside] <=> coprogen [inside] (rxn28601; gapfilling)
ferric 2,3-dihydroxybenzoylserine [outside] <=> ferric 2,3-dihydroxybenzoylserine [inside] (rxn28603; gapfilling)
H+ [outside] + Inosine [inside] <=> H+ [inside] + Inosine [outside] (rxn28604; gapfilling)
Long-Chain-Fatty-Acids [outside] <=> Long-Chain-Fatty-Acids [inside] (rxn28605; gapfilling)
Oleate [outside] <=> Oleate [inside] (rxn28606; gapfilling)
Unspecified-Ion-Or-Solute [outside] <=> Unspecified-Ion-Or-Solute [inside] (rxn28607; gapfilling)
H+ [outside] + Guanosine [inside] <=> H+ [inside] + Guanosine [outside] (rxn28613; gapfilling)
Hydrophilic-Solute-Or-Ion-LT-600Da [outside] <=> Hydrophilic-Solute-Or-Ion-LT-600Da [inside] (rxn28616; gapfilling)
Mono-Di-And-Tri-Saccharides-LT-600Da [outside] <=> Mono-Di-And-Tri-Saccharides-LT-600Da [inside] (rxn28617; gapfilling)
Na+ [outside] + Drugs [inside] <=> Na+ [inside] + Drugs [outside] (rxn28618; gapfilling)
H+ [outside] + Cycloserine [outside] <=> H+ [inside] + Cycloserine [inside] (rxn28671; gapfilling)
Enterobactin [inside] <=> Enterobactin [outside] (rxn28793; gapfilling)
H+ [outside] + alpha-L-arabinopyranose [outside] <=> H+ [inside] + alpha-L-arabinopyranose [inside] (rxn29024; gapfilling)
Succinate [inside] + L-Aspartate [outside] <=> Succinate [outside] + L-Aspartate [inside] (rxn29025; gapfilling)
3 H+ [outside] + C4-dicarboxylates [outside] <=> 3 H+ [inside] + C4-dicarboxylates [inside] (rxn29027; gapfilling)
H+ [outside] + Nucleosides [outside] <=> H+ [inside] + Nucleosides [inside] (rxn29031; gapfilling)
H+ [outside] + L-Rhamnose [outside] <=> H+ [inside] + L-Rhamnose [inside] (rxn29044; gapfilling)
L-Glutamate [outside] + 2 Na+ [outside] <=> L-Glutamate [inside] + 2 Na+ [inside] (rxn29048; gapfilling)
Ni2+ [outside] <=> Ni2+ [inside] (rxn29057; gapfilling)
O-Antigens [inside] <=> O-Antigens [outside] (rxn29059; gapfilling)
Phosphoenolpyruvate [inside] + beta-Cellobiose [outside] <=> Pyruvate [inside] + cellobiose 6-phoshate [inside] (rxn29063; gapfilling)
Phosphoenolpyruvate [inside] + D-Fructose [outside] => Pyruvate [inside] + D-fructose-1-phosphate [inside] (rxn29064; gapfilling)
Phosphoenolpyruvate [inside] + D-Fructose [outside] => Pyruvate [inside] + beta-D-Fructose 6-phosphate [inside] (rxn29066; gapfilling)
L-Glutamate [outside] + 2 H+ [outside] <=> L-Glutamate [inside] + 2 H+ [inside] (rxn29068; gapfilling)
Phosphoenolpyruvate [inside] + MANNOSE [outside] <=> Pyruvate [inside] + D-mannose-6-phosphate [inside] (rxn29069; gapfilling)
Phosphoenolpyruvate [inside] + Sorbitol [outside] <=> Pyruvate [inside] + D-glucitol 6-phosphate [inside] (rxn29070; gapfilling)
H+ [outside] + L-Fucose [outside] <=> H+ [inside] + L-Fucose [inside] (rxn29075; gapfilling)
Peptide-Antibiotics [outside] <=> Peptide-Antibiotics [inside] (rxn29078; gapfilling)
H+ [outside] + beta D-Galactose [outside] <=> H+ [inside] + beta D-Galactose [inside] (rxn29080; gapfilling)
Citrulline [inside] <=> Citrulline [outside] (rxn29082; gapfilling)
H+ [outside] + 2-Aminobutan-4-olide [inside] <=> H+ [inside] + 2-Aminobutan-4-olide [outside] (rxn29089; gapfilling)
H+ [outside] + Neu5Ac [outside] <=> H+ [inside] + Neu5Ac [inside] (rxn29090; gapfilling)
H+ [outside] + alpha-D-Xylose [outside] <=> H+ [inside] + alpha-D-Xylose [inside] (rxn29094; gapfilling)
Phosphate [inside] + beta-D-Glucose 6-phosphate [outside] <=> Phosphate [outside] + beta-D-Glucose 6-phosphate [inside] (rxn29095; gapfilling)
H+ [outside] + GLUCURONATE [outside] <=> H+ [inside] + GLUCURONATE [inside] (rxn29096; gapfilling)
H+ [outside] + alpha-L-arabinopyranose [inside] <=> H+ [inside] + alpha-L-arabinopyranose [outside] (rxn29097; gapfilling)
H+ [outside] + fosmidomycin [inside] <=> H+ [inside] + fosmidomycin [outside] (rxn29098; gapfilling)
H+ [outside] + Drugs [inside] <=> H+ [inside] + Drugs [outside] (rxn29099; gapfilling)
L-Lysine [outside] + Cadaverine [inside] <=> L-Lysine [inside] + Cadaverine [outside] (rxn29100; gapfilling)
H2O [inside] + ATP [inside] + Arsenate [inside] => ADP [inside] + Phosphate [inside] + H+ [inside] + Arsenate [outside] (rxn29101; gapfilling)
H+ [outside] + FRUCTURONATE [outside] <=> H+ [inside] + FRUCTURONATE [inside] (rxn29102; gapfilling)
Ag [inside] <=> Ag [outside] (rxn29104; gapfilling)
Drugs [inside] <=> Drugs [outside] (rxn29105; gapfilling)
Na+ [outside] + Melibiose [outside] <=> Na+ [inside] + Melibiose [inside] (rxn29106; gapfilling)
Melibiose [outside] + Li+ [outside] <=> Melibiose [inside] + Li+ [inside] (rxn29107; gapfilling)
H+ [outside] + Glucuronides [outside] <=> H+ [inside] + Glucuronides [inside] (rxn29108; gapfilling)
POLYPEPTIDE [inside] <=> POLYPEPTIDE [outside] (rxn29109; gapfilling)
Glucarate [outside] <=> Glucarate [inside] (rxn29111; gapfilling)
H2O [inside] + ATP [inside] + N-Acetyl-beta-D-glucosamine [inside] => ADP [inside] + Phosphate [inside] + H+ [inside] + N-Acetyl-beta-D-glucosamine [outside] (rxn29114; gapfilling)
PM [outside] <=> PM [inside] (rxn29116; gapfilling)
H2O [inside] + ATP [inside] + Macrolide-Antibiotics [inside] <=> ADP [inside] + Phosphate [inside] + H+ [inside] + Macrolide-Antibiotics [outside] (rxn29118; gapfilling)
H+ [outside] + GlcNAc-1,6-anhMurNAc-L-Ala-gamma-D-Glu-DAP-D-Ala [outside] <=> H+ [inside] + GlcNAc-1,6-anhMurNAc-L-Ala-gamma-D-Glu-DAP-D-Ala [inside] (rxn29119; gapfilling)
H+ [outside] + 4-Hydroxybenzoate [inside] <=> H+ [inside] + 4-Hydroxybenzoate [outside] (rxn29120; gapfilling)
H+ [outside] + beta-L-lyxopyranose [outside] <=> H+ [inside] + beta-L-lyxopyranose [inside] (rxn29121; gapfilling)
BIOT [outside] <=> BIOT [inside] (rxn29122; gapfilling)
H+ [outside] + N-acetyl-beta-D-glucosamine(anhydrous)-N-acetylmuramate [outside] <=> H+ [inside] + N-acetyl-beta-D-glucosamine(anhydrous)-N-acetylmuramate [inside] (rxn29123; gapfilling)
H+ [outside] + As(III) [inside] <=> H+ [inside] + As(III) [outside] (rxn29124; gapfilling)
Aromatic-Amino-Acids [inside] <=> Aromatic-Amino-Acids [outside] (rxn29125; gapfilling)
H+ [outside] + TRIPEPTIDES [outside] <=> H+ [inside] + TRIPEPTIDES [inside] (rxn29136; gapfilling)
partially N-deacetylated poly-beta-1,6-N-acetyl-D-glucosamine [inside] <=> partially N-deacetylated poly-beta-1,6-N-acetyl-D-glucosamine [outside] (rxn29144; gapfilling)
Undecaprenyl phosphate alpha-L-Ara4N [inside] <=> Undecaprenyl phosphate alpha-L-Ara4N [outside] (rxn29145; gapfilling)
(R)-Lipoic acid [outside] <=> (R)-Lipoic acid [inside] (rxn29146; gapfilling)
Cu(I) [inside] <=> Cu(I) [outside] (rxn29147; gapfilling)
Cobinamide [outside] <=> Cobinamide [inside] (rxn29150; gapfilling)
GlcNAc-(1->4)-MurNAc-pentapeptide-diphosphoundecaprenol [inside] <=> GlcNAc-(1->4)-MurNAc-pentapeptide-diphosphoundecaprenol [outside] (rxn29153; gapfilling)
H+ [outside] + DIPEPTIDES [outside] <=> H+ [inside] + DIPEPTIDES [inside] (rxn29154; gapfilling)
Chitobiose [outside] <=> Chitobiose [inside] (rxn29180; gapfilling)
Phosphoenolpyruvate [inside] + N-acetyl-beta-D-mannosamine [outside] <=> Pyruvate [inside] + N-Acetylmannosamine 6-phosphate [inside] (rxn29181; gapfilling)
1-Deoxy-D-xylulose [outside] <=> 1-Deoxy-D-xylulose [inside] (rxn29182; gapfilling)
2,3-Dihydroxy-N-benzoyl-L-serine [inside] <=> 2,3-Dihydroxy-N-benzoyl-L-serine [outside] (rxn29183; gapfilling)
H+ [outside] + 4-aminobenzoyl-glutamate [outside] <=> H+ [inside] + 4-aminobenzoyl-glutamate [inside] (rxn29184; gapfilling)
(2R,4S)-2-methyl-2,3,3,4-tetrahydroxytetrahydrofuran [inside] <=> (2R,4S)-2-methyl-2,3,3,4-tetrahydroxytetrahydrofuran [outside] (rxn29185; gapfilling)
H2O [inside] + ATP [inside] + (2R,4S)-2-methyl-2,3,3,4-tetrahydroxytetrahydrofuran [outside] => ADP [inside] + Phosphate [inside] + H+ [inside] + (2R,4S)-2-methyl-2,3,3,4-tetrahydroxytetrahydrofuran [inside] (rxn29186; gapfilling)
5-Methylthio-D-ribose [inside] <=> 5-Methylthio-D-ribose [outside] (rxn29189; gapfilling)
Dimethylbenzimidazole [inside] <=> Dimethylbenzimidazole [outside] (rxn29191; gapfilling)
4-Methyl-5--2-hydroxyethyl-thiazole [inside] <=> 4-Methyl-5--2-hydroxyethyl-thiazole [outside] (rxn29192; gapfilling)
Hydracrylic acid [inside] <=> Hydracrylic acid [outside] (rxn29193; gapfilling)
Nucleosides [inside] <=> Nucleosides [outside] (rxn29195; gapfilling)
ApppA [outside] <=> ApppA [inside] (rxn29198; gapfilling)
Acetyl-maltose [inside] <=> Acetyl-maltose [outside] (rxn29214; gapfilling)
d-biotin d-sulfoxide [inside] <=> d-biotin d-sulfoxide [outside] (rxn29215; gapfilling)
H2O [inside] + ATP [inside] + Glycerol 2-phosphate [outside] <=> ADP [inside] + Phosphate [inside] + H+ [inside] + Glycerol 2-phosphate [inside] (rxn29217; gapfilling)
H2O [inside] + ATP [inside] + Selenate [outside] => ADP [inside] + Phosphate [inside] + H+ [inside] + Selenate [inside] (rxn29218; gapfilling)
H2O [inside] + ATP [inside] + Selenite [outside] => ADP [inside] + Phosphate [inside] + H+ [inside] + Selenite [inside] (rxn29219; gapfilling)
Selenocysteine [outside] <=> Selenocysteine [inside] (rxn29220; gapfilling)
N-Ribosylnicotinamide [outside] <=> N-Ribosylnicotinamide [inside] (rxn29221; gapfilling)
2 H+ [outside] + Drugs [inside] <=> 2 H+ [inside] + Drugs [outside] (rxn29225; gapfilling)
F- [inside] <=> F- [outside] (rxn29228; gapfilling)
Succinate [inside] + (S,S)-Tartaric acid [outside] <=> Succinate [outside] + (S,S)-Tartaric acid [inside] (rxn29229; gapfilling)
Phosphate [outside] + beta-D-Fructose 6-phosphate [inside] <=> Phosphate [inside] + beta-D-Fructose 6-phosphate [outside] (rxn29231; gapfilling)
Phosphate [outside] + D-mannose-6-phosphate [inside] <=> Phosphate [inside] + D-mannose-6-phosphate [outside] (rxn29232; gapfilling)
H2O [inside] + ATP [inside] + Sulfate [outside] <=> ADP [inside] + Phosphate [inside] + Sulfate [inside] + H+ [outside] (rxn29239; gapfilling)
L-Glutamate [inside] + L-Malate [outside] <=> L-Glutamate [outside] + L-Malate [inside] (rxn29243; gapfilling)
beta-D-Glucose 6-phosphate [outside] <=> beta-D-Glucose 6-phosphate [inside] (rxn29246; gapfilling)
RIBOSE [outside] <=> RIBOSE [inside] (rxn29247; gapfilling)
beta-D-Ribofuranose [outside] <=> beta-D-Ribofuranose [inside] (rxn29249; gapfilling)
Ribose [outside] <=> Ribose [inside] (rxn29250; gapfilling)
Multidrug [outside] <=> Multidrug [inside] (rxn29251; gapfilling)
Metal-Ions [outside] <=> Metal-Ions [inside] (rxn29252; gapfilling)
H+ [outside] + Na+ [outside] <=> H+ [inside] + Na+ [inside] (rxn29253; gapfilling)
H+ [inside] + Cations [outside] <=> H+ [outside] + Cations [inside] (rxn29255; gapfilling)
H+ [inside] + Fe+3 [outside] <=> H+ [outside] + Fe+3 [inside] (rxn29260; gapfilling)
Mn2+ [outside] + H+ [inside] <=> Mn2+ [inside] + H+ [outside] (rxn29262; gapfilling)
H+ [inside] + Trimethylsulfonium [outside] <=> H+ [outside] + Trimethylsulfonium [inside] (rxn29263; gapfilling)
OLIGOPEPTIDES [outside] <=> OLIGOPEPTIDES [inside] (rxn29264; gapfilling)
Lipid [outside] <=> Lipid [inside] (rxn29317; gapfilling)
Nucleotides [outside] <=> Nucleotides [inside] (rxn29319; gapfilling)
cAMP [outside] <=> cAMP [inside] (rxn29322; gapfilling)
CTP [outside] <=> CTP [inside] (rxn29325; gapfilling)
dCTP [outside] <=> dCTP [inside] (rxn29329; gapfilling)
dUDP [outside] <=> dUDP [inside] (rxn29332; gapfilling)
dUTP [outside] <=> dUTP [inside] (rxn29334; gapfilling)
dTDP [outside] <=> dTDP [inside] (rxn29338; gapfilling)
UTP [outside] <=> UTP [inside] (rxn29342; gapfilling)
an alcohol group [outside] <=> an alcohol group [inside] (rxn29343; gapfilling)
Purine [outside] <=> Purine [inside] (rxn29344; gapfilling)
Acids [outside] <=> Acids [inside] (rxn29345; gapfilling)
12-Oxo-9(Z)-dodecenoic acid [outside] <=> 12-Oxo-9(Z)-dodecenoic acid [inside] (rxn29346; gapfilling)
13(S)-HPODE [outside] <=> 13(S)-HPODE [inside] (rxn29348; gapfilling)
18-Hydroxyoleate [outside] <=> 18-Hydroxyoleate [inside] (rxn29349; gapfilling)
18-Oxooleate [outside] <=> 18-Oxooleate [inside] (rxn29350; gapfilling)
4-methylthio 2-oxobutyrate [outside] <=> 4-methylthio 2-oxobutyrate [inside] (rxn29353; gapfilling)
13(S)-HPOT [outside] <=> 13(S)-HPOT [inside] (rxn29354; gapfilling)
12,13(S)-EOT [outside] <=> 12,13(S)-EOT [inside] (rxn29355; gapfilling)
12-OPDA [outside] <=> 12-OPDA [inside] (rxn29356; gapfilling)
OPC-8:0 [outside] <=> OPC-8:0 [inside] (rxn29357; gapfilling)
Geranic acid [outside] <=> Geranic acid [inside] (rxn29358; gapfilling)
HPA [outside] <=> HPA [inside] (rxn29359; gapfilling)
Petroselinic acid [outside] <=> Petroselinic acid [inside] (rxn29360; gapfilling)
3,5-tetradecadienoate [outside] <=> 3,5-tetradecadienoate [inside] (rxn29361; gapfilling)
Octadec-9-ene-1,18-dioic-acid [outside] <=> Octadec-9-ene-1,18-dioic-acid [inside] (rxn29363; gapfilling)
p-hydroxyphenylpyruvate [outside] <=> p-hydroxyphenylpyruvate [inside] (rxn29364; gapfilling)
D-threo-Isocitric acid [outside] <=> D-threo-Isocitric acid [inside] (rxn29365; gapfilling)
Amino-Acids-20 [outside] <=> Amino-Acids-20 [inside] (rxn29366; gapfilling)
Deoxynojirimycin [outside] <=> Deoxynojirimycin [inside] (rxn29367; gapfilling)
1-deoxyxylonojirimycin [outside] <=> 1-deoxyxylonojirimycin [inside] (rxn29368; gapfilling)
Thyminose [outside] <=> Thyminose [inside] (rxn29369; gapfilling)
4-amino-4-deoxy-L-arabinose [outside] <=> 4-amino-4-deoxy-L-arabinose [inside] (rxn29370; gapfilling)
allolactose [outside] <=> allolactose [inside] (rxn29371; gapfilling)
D-Altrose [outside] <=> D-Altrose [inside] (rxn29373; gapfilling)
D-Apiose [outside] <=> D-Apiose [inside] (rxn29374; gapfilling)
alpha-L-arabinopyranose [outside] <=> alpha-L-arabinopyranose [inside] (rxn29375; gapfilling)
beta-L-arabinopyranose [outside] <=> beta-L-arabinopyranose [inside] (rxn29376; gapfilling)
beta-Cellobiose [outside] <=> beta-Cellobiose [inside] (rxn29377; gapfilling)
Cellotriose [outside] <=> Cellotriose [inside] (rxn29378; gapfilling)
Kanosamine [outside] <=> Kanosamine [inside] (rxn29379; gapfilling)
(1,6)-beta-galactobiose [outside] <=> (1,6)-beta-galactobiose [inside] (rxn29381; gapfilling)
trigalacturonate [outside] <=> trigalacturonate [inside] (rxn29382; gapfilling)
UDP-2,3-diacetamido-2,3-dideoxy-alpha-D-glucuronate [outside] <=> UDP-2,3-diacetamido-2,3-dideoxy-alpha-D-glucuronate [inside] (rxn29383; gapfilling)
UDP-2,3-diacetamido-2,3-dideoxy-alpha-D-mannuronate [outside] <=> UDP-2,3-diacetamido-2,3-dideoxy-alpha-D-mannuronate [inside] (rxn29384; gapfilling)
alpha-L-fucopyranose [outside] <=> alpha-L-fucopyranose [inside] (rxn29385; gapfilling)
alpha-D-Aldosyl beta-D-fructoside [outside] <=> alpha-D-Aldosyl beta-D-fructoside [inside] (rxn29386; gapfilling)
alpha-D-Gal-(1->3)-alpha-D-Gal-(1->2)-beta-D-Fru [outside] <=> alpha-D-Gal-(1->3)-alpha-D-Gal-(1->2)-beta-D-Fru [inside] (rxn29388; gapfilling)
Mannosylfructose 6-phosphate [outside] <=> Mannosylfructose 6-phosphate [inside] (rxn29389; gapfilling)
Mannosylfructose [outside] <=> Mannosylfructose [inside] (rxn29390; gapfilling)
alpha-D-fructofuranose [outside] <=> alpha-D-fructofuranose [inside] (rxn29391; gapfilling)
Fructose(pyranose) [outside] <=> Fructose(pyranose) [inside] (rxn29392; gapfilling)
beta-D-fructopyranose [outside] <=> beta-D-fructopyranose [inside] (rxn29393; gapfilling)
alpha-L-fructopyranose [outside] <=> alpha-L-fructopyranose [inside] (rxn29394; gapfilling)
beta-L-fructopyranose [outside] <=> beta-L-fructopyranose [inside] (rxn29395; gapfilling)
alpha-L-fructofuranose [outside] <=> alpha-L-fructofuranose [inside] (rxn29396; gapfilling)
beta-L-fructofuranose [outside] <=> beta-L-fructofuranose [inside] (rxn29397; gapfilling)
Neuraminic acid [outside] <=> Neuraminic acid [inside] (rxn29398; gapfilling)
beta-D-Galactosyl-(1->4)-L-rhamnose [outside] <=> beta-D-Galactosyl-(1->4)-L-rhamnose [inside] (rxn29399; gapfilling)
beta-L-mannose [outside] <=> beta-L-mannose [inside] (rxn29400; gapfilling)
alpha-L-mannose [outside] <=> alpha-L-mannose [inside] (rxn29401; gapfilling)
Brachiose [outside] <=> Brachiose [inside] (rxn29402; gapfilling)
maltose-6-phosphate [outside] <=> maltose-6-phosphate [inside] (rxn29403; gapfilling)
D-Glucosyl-D-mannose [outside] <=> D-Glucosyl-D-mannose [inside] (rxn29404; gapfilling)
alpha-D-Lyxose [outside] <=> alpha-D-Lyxose [inside] (rxn29405; gapfilling)
D-Lyxitol [outside] <=> D-Lyxitol [inside] (rxn29406; gapfilling)
Lactulose [outside] <=> Lactulose [inside] (rxn29407; gapfilling)
D-Iditol [outside] <=> D-Iditol [inside] (rxn29408; gapfilling)